mannitol degradation II

5 reactions in ModelSEED biochemistry, ordered through shared intermediates.

1. mannitol:NAD+ 1-oxidoreductase (rxn04933): NAD + D-Mannitol <=> NADH + H+ + D-Mannose. EC 1.1.1.255; dG'0 4.3 +/- 0.4 kcal/mol (eQuilibrator)
2. ATP:D-mannose 6-phosphotransferase (rxn00975): ATP + D-Mannose <=> ADP + H+ + D-mannose-6-phosphate. EC 2.7.1.1, 2.7.1.7; dG'0 -3.3 +/- 0.3 kcal/mol (openTECR)
3. D-mannose-6-phosphate aldose-ketose-isomerase (rxn15270): D-mannose-6-phosphate <=> beta-D-Fructose 6-phosphate. EC 5.3.1.8; dG'0 0.7 +/- 0.3 kcal/mol (openTECR)
4. mannitol dehydrogenase (rxn16872): NAD + D-Mannitol <=> NADH + H+ + MANNOSE. EC 1.1.1.255; dG'0 5.9 +/- 0.5 kcal/mol (eQuilibrator)
5. mannokinase (rxn20176): ATP + MANNOSE <=> ADP + H+ + D-mannose-6-phosphate. EC 2.7.1.7; dG'0 -5.4 +/- 0.5 kcal/mol (eQuilibrator)

Classes: Sugar Alcohol Degradation; Sugar Degradation; Sugar Derivative Degradation; Carbohydrate Degradation; Secondary Metabolite Degradation; Degradation/Utilization/Assimilation

Contains: D-mannose degradation; mannitol biosynthesis